# HSD11B2, hydroxysteroid (11-beta) dehydrogenase 2 (Homo sapiens)

Lipid-related gene in the LIPID MAPS Proteome Database (LMP000140). Gene ID 3291. UniProt P80365.

Synonyms: AME; AME1; HSD11K; HSD2; SDR9C3
Alternate names: corticosteroid 11-beta-dehydrogenase isozyme 2; 11-DH2; 11-beta-HSD2; -HSD11 type II; 11-beta-hydroxysteroid dehydrogenase type 2; 11-beta-hydroxysteroid dehydrogenase type II; NAD-dependent 11-beta-hydroxysteroid dehydrogenase; short chain dehydrogenase/reductase family 9C member 3
Map Location: 16q22
EC Number: 1.1.1.-
Summary: There are at least two isozymes of the corticosteroid 11-beta-dehydrogenase, a microsomal enzyme complex responsible for the interconversion of cortisol and cortisone. The type I isozyme has both 11-beta-dehydrogenase (cortisol to cortisone) and 11-oxoreductase (cortisone to cortisol) activities. The type II isozyme, encoded by this gene, has only 11-beta-dehydrogenase activity. In aldosterone-selective epithelial tissues such as the kidney, the type II isozyme catalyzes the glucocorticoid cortisol to the inactive metabolite cortisone, thus preventing illicit activation of the mineralocorticoid receptor. In tissues that do not express the mineralocorticoid receptor, such as the placenta and testis, it protects cells from the growth-inhibiting and/or pro-apoptotic effects of cortisol, particularly during embryonic development. Mutations in this gene cause the syndrome of apparent mineralocorticoid excess and hypertension. [provided by RefSeq, Feb 2010]
Biophysicochemical Properties: Kinetic parameters: KM=26.1 nM for cortisol {ECO
Catalytic Activity: An 11-beta-hydroxysteroid + NAD(+) = an 11- oxosteroid + NADH.
Disease: Apparent mineralocorticoid excess (AME) [MIM
Enzyme Regulation: Inhibited by glycyrrhetinic acid (derived from liquorice), carbenoloxone and 11-alpha-OH-progesterone.
Function: Catalyzes the conversion of cortisol to the inactive metabolite cortisone. Modulates intracellular glucocorticoid levels, thus protecting the nonselective mineralocorticoid receptor from occupation by glucocorticoids.
Similarity: Belongs to the short-chain dehydrogenases/reductases (SDR) family.
Subcellular Location: Microsome . Endoplasmic reticulum .
Subunit: Interacts with ligand-free cytoplasmic NR3C2.
Tissue Specificity: Found in placenta, kidney, pancreas, prostate, ovary, small intestine and colon.
KEGG pathways: Aldosterone-regulated sodium reabsorption; Steroid hormone biosynthesis
GO function: 11-beta-hydroxysteroid dehydrogenase [NAD(P)] activity (IEA); NAD binding (IEA); steroid binding (IEA)
GO process: female pregnancy (IEA); glucocorticoid biosynthetic process (TAS); regulation of blood volume by renal aldosterone (IEA); response to drug (IEA); response to food (IEA); response to glucocorticoid (IEA); response to hypoxia (IEA); response to insulin (IEA)
GO component: endoplasmic reticulum (IEA)
Domains: Glucose/ribitol dehydrogenase; NAD(P)-binding domain; Short-chain dehydrogenase/reductase SDR; Short-chain dehydrogenase/reductase, conserved site